Selected Political Criminal Poisonings in the Years 1978–2020: Detection and Treatment
Selected Political Criminal Poisonings in the Years 1978–2020: Detection and Treatment. Zuzanna Brunka, et al. Toxics. 2022 Aug;10(8):468. PMC9413450, F3

VX metabolic pathway in the human body. VX: N-[2-[ethoxy(methyl)phosphoryl]sulfonylethyl]-N-propan-2-ylpropan-2-amine, DAET: 2-(diisopropylamino)ethanethiol, EMPA: ethylmethylphosphonic acid, MPA: ethylmethylphosphonic acid, DAEMS: 2-(diisopropylaminoethyl)methylsulfide [].
